rRNA small subunit aminocarboxypropyltransferase
Rhea reaction RHEA:63296

Enzyme classification: EC 2.5.1.157, rRNA small subunit aminocarboxypropyltransferase
Equation: an N(1)-methylpseudouridine in rRNA + S-adenosyl-L-methionine = N(1)-methyl-N(3)-[(3S)-3-amino-3-carboxypropyl]pseudouridine in rRNA + S-methyl-5'-thioadenosine + H(+)
Left side:
- an N(1)-methylpseudouridine in rRNA: GENERIC:11634; reactive part N(1)-methylpseudouridine 5'-phosphate residue (CHEBI:74890)
- S-adenosyl-L-methionine [S-adenosyl-L-methionine zwitterion]: CHEBI:59789; formula C15H23N6O5S, charge 1; SMILES C[S+](CC[C@H]([NH3+])C(=O)[O-])C[C@H]1O[C@@H](n2cnc3c(N)ncnc32)[C@H](O)[C@@H]1O
Right side:
- N(1)-methyl-N(3)-[(3S)-3-amino-3-carboxypropyl]pseudouridine in rRNA: GENERIC:16310; reactive part N(1)-methyl-N(3)-[(3S)-3-amino-3-carboxypropyl]-pseudouridine residue (CHEBI:146234)
- S-methyl-5'-thioadenosine [5'-S-methyl-5'-thioadenosine]: CHEBI:17509; formula C11H15N5O3S, charge 0; SMILES CSC[C@H]1O[C@@H](n2cnc3c(N)ncnc32)[C@H](O)[C@@H]1O
- H(+) [hydron]: CHEBI:15378; formula H, charge 1; SMILES [H+]
Reaction SMILES (left to right): *O[C@H]1[C@@H](O)[C@H](C2=CN(C)C(=O)NC2=O)O[C@@H]1COP(*)(=O)[O-].C[S+](CC[C@H]([NH3+])C(=O)[O-])C[C@H]1O[C@@H](N2C=NC3=C2N=CN=C3N)[C@H](O)[C@@H]1O>>*O[C@H]1[C@@H](O)[C@H](C2=CN(C)C(=O)N(CC[C@H]([NH3+])C(=O)[O-])C2=O)O[C@@H]1COP(*)(=O)[O-].CSC[C@H]1O[C@@H](N2C=NC3=C2N=CN=C3N)[C@H](O)[C@@H]1O.[H+]
Status: approved, chemically balanced.
Gene Ontology function: GO:0106388 rRNA small subunit aminocarboxypropyltransferase activity
Cross-references: MetaCyc RXN-22908
General form of 2 reaction(s):
- N(1)-methylpseudouridine(1248) in human 18S rRNA + S-adenosyl-L-methionine = N(1)-methyl-N(3)-[(3S)-3-amino-3-carboxypropyl]pseudouridine(1248) in human 18S rRNA + S-methyl-5'-thioadenosine + H(+) (RHEA:63292)
- N(1)-methylpseudouridine(1191) in yeast 18S rRNA + S-adenosyl-L-methionine = N(1)-methyl-N(3)-[(3S)-3-amino-3-carboxypropyl]pseudouridine(1191) in yeast 18S rRNA + S-methyl-5'-thioadenosine + H(+) (RHEA:63300)

Enzymes curated in Swiss-Prot (26 proteins, 26 organisms):
- Saccharomyces cerevisiae (strain ATCC 204508 / S288c) (Baker's yeast): TSR3, 18S rRNA aminocarboxypropyltransferase (Q12094; physiological direction left-to-right; experimental; PMID:27084949)
- Halobacterium salinarum (strain ATCC 29341 / DSM 671 / R1): OE_3895F, 16S rRNA aminocarboxypropyltransferase (B0R700; by sequence model)
- Halobacterium salinarum (strain ATCC 700922 / JCM 11081 / NRC-1) (Halobacterium halobium): VNG_2075C, 16S rRNA aminocarboxypropyltransferase (Q9HNJ6; by sequence model)
- Homo sapiens (Human): TSR3, 18S rRNA aminocarboxypropyltransferase (Q9UJK0; physiological direction left-to-right; curator inference; PMID:27084949)
- Methanobrevibacter smithii (strain ATCC 35061 / DSM 861 / OCM 144 / PS): Msm_0126, 16S rRNA aminocarboxypropyltransferase (A5UJF3; by sequence model)
- Methanocaldococcus jannaschii (strain ATCC 43067 / DSM 2661 / JAL-1 / JCM 10045 / NBRC 100440) (Methanococcus jannaschii): MJ0708, 16S rRNA aminocarboxypropyltransferase (Q58118; by sequence model)
- Methanococcoides burtonii (strain DSM 6242 / NBRC 107633 / OCM 468 / ACE-M): Mbur_0088, 16S rRNA aminocarboxypropyltransferase (Q12ZL9; by sequence model)
- Methanopyrus kandleri (strain AV19 / DSM 6324 / JCM 9639 / NBRC 100938): MK0638, 16S rRNA aminocarboxypropyltransferase (Q8TXM4; by sequence model)
- Methanosarcina acetivorans (strain ATCC 35395 / DSM 2834 / JCM 12185 / C2A): MA_2508, 16S rRNA aminocarboxypropyltransferase (Q8TMY6; by sequence model)
- Methanosarcina barkeri (strain Fusaro / DSM 804): Mbar_A2412, 16S rRNA aminocarboxypropyltransferase (Q469W0; by sequence model)
- Methanosarcina mazei (strain ATCC BAA-159 / DSM 3647 / Goe1 / Go1 / JCM 11833 / OCM 88) (Methanosarcina frisia): MM_3074, 16S rRNA aminocarboxypropyltransferase (Q8PSK5; by sequence model)
- Methanosphaera stadtmanae (strain ATCC 43021 / DSM 3091 / JCM 11832 / MCB-3): Msp_1293, 16S rRNA aminocarboxypropyltransferase (Q2NET3; by sequence model)
- Methanothermobacter thermautotrophicus (strain ATCC 29096 / DSM 1053 / JCM 10044 / NBRC 100330 / Delta H) (Methanobacterium thermoautotrophicum): MTH_554, 16S rRNA aminocarboxypropyltransferase (O26654; by sequence model)
- Mus musculus (Mouse): Tsr3, 18S rRNA aminocarboxypropyltransferase (Q5HZH2; physiological direction left-to-right; by similarity)
- Saccharolobus islandicus (strain L.S.2.15 / Lassen #1) (Sulfolobus islandicus): LS215_1685, 16S rRNA aminocarboxypropyltransferase (C3MQM6; by sequence model)
- Saccharolobus islandicus (strain M.14.25 / Kamchatka #1) (Sulfolobus islandicus): M1425_1577, 16S rRNA aminocarboxypropyltransferase (C3MWA4; by sequence model)
- Saccharolobus islandicus (strain M.16.27) (Sulfolobus islandicus): M1627_1693, 16S rRNA aminocarboxypropyltransferase (C3N6E6; by sequence model)
- Saccharolobus islandicus (strain M.16.4 / Kamchatka #3) (Sulfolobus islandicus): M164_1574, 16S rRNA aminocarboxypropyltransferase (C4KHW1; by sequence model)
- Saccharolobus islandicus (strain Y.G.57.14 / Yellowstone #1) (Sulfolobus islandicus): YG5714_1581, 16S rRNA aminocarboxypropyltransferase (C3NEV4; by sequence model)
- Saccharolobus islandicus (strain Y.N.15.51 / Yellowstone #2) (Sulfolobus islandicus): YN1551_1255, 16S rRNA aminocarboxypropyltransferase (C3NGU0; by sequence model)
- Saccharolobus solfataricus (strain ATCC 35092 / DSM 1617 / JCM 11322 / P2) (Sulfolobus solfataricus): SSO0551, 16S rRNA aminocarboxypropyltransferase (Q9UWV6; by sequence model)
- Schizosaccharomyces pombe (strain 972 / ATCC 24843) (Fission yeast): tsr3, 18S rRNA aminocarboxypropyltransferase (Q10409; physiological direction left-to-right; by similarity)
- Sulfurisphaera tokodaii (strain DSM 16993 / JCM 10545 / NBRC 100140 / 7) (Sulfolobus tokodaii): STK_03110, 16S rRNA aminocarboxypropyltransferase (Q975W6; by sequence model)
- Thermoplasma acidophilum (strain ATCC 25905 / DSM 1728 / JCM 9062 / NBRC 15155 / AMRC-C165): Ta0023, 16S rRNA aminocarboxypropyltransferase (Q9HM46; by sequence model)
- Thermoplasma volcanium (strain ATCC 51530 / DSM 4299 / JCM 9571 / NBRC 15438 / GSS1): TV0075, 16S rRNA aminocarboxypropyltransferase (Q97CM6; by sequence model)
- Vulcanisaeta distributa (strain DSM 14429 / JCM 11212 / NBRC 100878 / IC-017): Vdis_0418, 16S rRNA aminocarboxypropyltransferase (E1QU22; by sequence model)

Literature: PMID:27084949
